IRS [cytosol]
Signalling relations curated in SPIKE. Organism: Homo sapiens.
IRS [cytosol]. Matched to Reactome phospho-IRS [cytosol]. Matched to Reactome phospho-IRS-1/2 [cytosol]

- Family with members: DOK1, IRS2, IRS1
- Member of: GRB2-SOS:IRS-P (complex); IRS:activated insulin receptor (complex)